Benzyl benzoate (cpd19117) in ModelSEED biochemistry

formula C14H12O2, charge 0, mass 212.0; SMILES O=C(OCc1ccccc1)c1ccccc1; InChIKey SESFRYSPDFLNCH-UHFFFAOYSA-N

Synonyms: BENZOIC ACID PHENYLMETHYLESTER; Benylate; benzoic acid benzyl ester; benzoic acid, benzyl ester; benzoic acid, phenylmethyl ester; benzylbenzoate; phenylmethyl benzoate

KEGG C12537; MetaCyc CPD-6443; ChEBI 41237

Formed in:
- Benzoyl-CoA + Phenylcarbinol <=> CoA + Benzyl benzoate (rxn16369, EC 2.3.1.196)
Consumed in:
- H2O + Benzyl benzoate => H+ + Benzoate + Phenylcarbinol (rxn21595)
- Benzyl benzoate => benzyl-6-hydroxy-2-cyclohexene-on-oyl (rxn22714)